Possible Homo sapiens genes, matched automatically to the figure's text: CD44, MYRIP, TLR4

Caption: A) C. pneumoniae and C. trachomatis – Upon uptake into the host cell, the infectious elementary body (EB) of C. pneumoniae forms the inclusion body. The early inclusion body associates with Rab4, Rab11, and Rab14 through unknown mechanisms. Subsequently, EBs differentiate into the non-infectious replicative bodies (RB). At this later stage the inclusion is associated with Rab11 through direct interaction with the C. pneumoniae inclusion protein Cpn0508. As a result, the Rab11 adaptor proteins Rab11FIP2 (FIP2) is recruited leading to recruitment of Rab14 to the inclusion body and interaction with the actin motor protein Myosin Vb. The developmental cycle of infection of C. trachomatis is similar to C. pneumoniae. Rab4 is recruited to the early inclusion by the C. trachomatis inclusion protein CT229. The Rab11-FIP2-Rab14 complex is also recruited to the inclusion body, but it is unclear if it facilitates interactions with the cytoskeleton.B) S. flexneri – The nascent vacuole containing S. flexneri associates with Rab11-positive macropinosomes. Recruitment of macropinosomes is critical for vacuolar rupture and escape of S. flexneri into the cytosol. The effector protein IpgD, a PI(4,5)P2 phosphatase, is responsible for recruitment of Rab11-positive macropinosomes to the invasion site. In the absence of IpgD, Rab11-positive macropinosomes are not recruited and instead the vacuole becomes enclosed in an actin cage. S. flexneri effector IpaB is thought to directly bind cholesterol to induce formation of Rab11 positive compartments while the bacterium enters a replicative state.C) S. enterica serovar Typhimurium – replicates within the Salmonella-containing vacuole (SCV). The SCV matures to resemble a late endosome, but does not fuse with lysosomes. The SCV interacts with endocytic recycling pathways through the early recruitment of Rab4 and Rab11. The cell adhesion molecule CD44 is recycled from the SCV back to the plasma membrane through a Rab11-dependent pathway. The effector SopB, a PI(4,5)P2 phosphatase, prevents Rab35 recruitment to the SCV by modifying the SCV’s surface charge.D) Uropathogenic E. coli – can reside within a vacuole that co-localizes with Rab35 and the transferrin receptors, a major transporter of iron within the host cell. UPEC is also capable of being expelled from the cell without damage to the bacterium or the host. TLR4 present on the vacuole interacts with Sec6 and Sec15 which recruit Rab11a and Rab27b to the UPEC-containing vacuole. Rab11a can then bind its adaptor protein Rab11FIP3 (FIP3) to recruit the actin motor protein Myosin VIIa while Rab27b recruits the microtubule motor protein dynein through its adaptor protein MyRIP.E) L. pneumophila – The Legionella-containing vacuole (LCV) associates with Rab4a, Rab11a and Rab14 through an unknown mechanism. The effector protein AnkX phosphocholinates Rab35 preventing activation by the cognate GEF, Connecdenn, and thereby inhibiting Rab35 activation. A mutant of L. pneumophila missing five of its genomic islands encoding effector proteins (Δpentuple) still recruited Rab4a, Rab11a and Rab14 and did not prevent Rab35 recruitment.
Paper: The recycling endosome and bacterial pathogens. Samual C. Allgood, et al. Cell Microbiol. 2018 Jul;20(7):e12857-e12857. PMC5993623, F2
Pathway figure: Recycling endosome and bacterial pathogens
